Reaction: CO2 + 2 Reduced-ferredoxins + Methanofuran = 2 Oxidized-ferredoxins + Formylmethanofuran + H2O
Not balanced or not checked.

The same reaction in each source database:
- ModelSEED: H2O + Formyl-methanofurans + 2 Oxidized-ferredoxins = CO2 + H+ + Methanofurans + 2 Reduced-ferredoxins

Names: formylmethanofuran dehydrogenase
EC numbers: 1.2.7.12 (formylmethanofuran dehydrogenase)
Source identifiers: ModelSEED rxn46184
MetaNetX MNXR186732
